One subsystem of iEC1372_W3110, a genome-scale metabolic model of Escherichia coli str. K-12 substr. W3110: 2 reactions and 4 genes.
The model file names no subsystems; reactions are grouped by the subsystem or pathway that their identifiers have in BiGG, VMH, KEGG or MetaCyc, so a group may be only a fragment of its pathway.

1. Penicillin transport via outer membrane porin
   Penicillin G [extracellular space] <-> Penicillin G [periplasm]
   Genes: Y7U_RS01230 or Y7U_RS04825 or Y7U_RS07240 or Y7U_RS11575

2. 6 aminopenicillanic acid transport via outer membrane porin
   6 Aminopenicillanic acid [extracellular space] <-> 6 Aminopenicillanic acid [periplasm]
   Genes: Y7U_RS01230 or Y7U_RS04825 or Y7U_RS07240 or Y7U_RS11575

Genes: Y7U_RS01230, Y7U_RS04825, Y7U_RS07240, Y7U_RS11575

Subsystem: penicillin breakdown